Relations of Homo sapiens OR2A1 in Comparative Toxicogenomics Database, through Pathway Commons

OR2A1 is affected by Lactic Acid [PMID 30851411]; pentanal [PMID 26079696]; valproic acid [PMID 29154799].